Reaction: 2-demethylmenaquinone-13 + a reduced two electron carrier = 2-demethylmenaquinol-13 + Acceptor
Not balanced or not checked.
Compounds:
- 2-demethylmenaquinone-13 (MNXM17202; metacycM:CPD-9971), C75H110O2, charge 0, SMILES CC(C)=CCC/C(C)=C/CC/C(C)=C/CC/C(C)=C/CC/C(C)=C/CC/C(C)=C/CC/C(C)=C/CC/C(C)=C/CC/C(C)=C/CC/C(C)=C/CC/C(C)=C/CC/C(C)=C/CC/C(C)=C/CC1=CC(=O)C2=C(C=CC=C2)C1=O
- a reduced two electron carrier (MNXM36; metacycM:Donor-H2), H4*, charge 0, SMILES [H][*]([H])([H])[H]
- 2-demethylmenaquinol-13 (MNXM8526; chebi:84553), C75H112O2, charge 0, SMILES CC(C)=CCC/C(C)=C/CC/C(C)=C/CC/C(C)=C/CC/C(C)=C/CC/C(C)=C/CC/C(C)=C/CC/C(C)=C/CC/C(C)=C/CC/C(C)=C/CC/C(C)=C/CC/C(C)=C/CC/C(C)=C/CC1=CC(O)=C2C=CC=CC2=C1O
- Acceptor (MNXM8975; keggC:C00028)

The same reaction in each source database:
- MetaCyc: demethylmenaquinol-13 + an oxidized electron carrier = 2-demethylmenaquinone-13 + a reduced two electron carrier
- ModelSEED: Acceptor + DMKH2-13 = DMK-13 + Donor-H2

Names: RXN-11170.c

Source identifiers: MetaCyc RXN-11170, ModelSEED rxn21456
MetaNetX MNXR116757
